MNXR162761: Sulfoquinovosyldiacylglycerol synthase(20:5(5Z,8Z,11Z,14Z,17Z)/16:1(9Z))

Reaction: 1,2-Diacyl-sn-glycerol(20:5(5Z,8Z,11Z,14Z,17Z)/16:1(9Z)) (MNXM1091564) + UDP-alpha-D-6-sulfoquinovose (MNXM3379) = Sulfoquinovosyl diacylglycerol(20:5(5Z,8Z,11Z,14Z,17Z)/16:1(9Z)) (MNXM1094140) + UDP (MNXM1102128)
Not balanced or not checked.

The same reaction in each source database:
- BiGG SQDGS_EPA_HDE_h (Sulfoquinovosyldiacylglycerol synthase(20:5(5Z,8Z,11Z,14Z,17Z)/16:1(9Z))): H+ + UDP C9H11N2O12P2 + Sulfoquinovosyl diacylglycerol(20:5(5Z,8Z,11Z,14Z,17Z)/16:1(9Z)) = UDP-6-sulfoquinovose + 1,2-Diacyl-sn-glycerol(20:5(5Z,8Z,11Z,14Z,17Z)/16:1(9Z))
